EC 2.7.3.6: hypotaurocyamine kinase

Reaction catalysed:
- hypotaurocyamine + ATP = N(omega)-phosphohypotaurocyamine + ADP + H(+)
Comments:
- Also acts, more slowly, on taurocyamine.
Class: Transferases (EC 2.-.-.-) > Transferring phosphorus-containing groups (EC 2.7.-.-) > Phosphotransferases with a nitrogenous group as acceptor (EC 2.7.3.-)
Rhea reactions: hypotaurocyamine + ATP = N(omega)-phosphohypotaurocyamine + ADP + H(+) (RHEA:24008)
